Organism: Homo sapiens

Regulation collected from pathway and interaction resources:
- Signalling regulators without a cited paper, each activates [this gene product]: PPARA, RXRA, RXRB, RXRG [Wang]
- NR1H4 (Bile acid receptor) induces transcription of [this gene product] [ExTRI, NTNU.Curated, TRRUST, DoRothEA confidence D; PMID 10998425, 11867625, 12454263, 22683342]
- AR (Androgen receptor) regulates transcription of [this gene product] [HTRIdb; PMID 20610535]
- FOXO1 (Forkhead box protein O1) induces transcription of [this gene product] [Pavlidis2021; PMID 22810813]
- Binding partners, no direction known: APOA2 [HPRD, SPIKE; PMID 9469594, 16189514]

Intercellular roles and location: ecm, extracellular, intracellular, secreted

Target: PLTP
Identifier: P55058
Protein name: Phospholipid transfer protein